Organism: Yersinia pseudotuberculosis serotype IB (strain PB1/+)

Member: Glycogen debranching enzyme, gene glgX (YPTS_3983), UniProt B2K6G0, EC 3.2.1.196
  Hydrolysis of (1->6)-alpha-D-glucosidic linkages to branches with degrees of polymerization of three or four glucose residues in limit dextrin.
  Function: Removes maltotriose and maltotetraose chains that are attached by 1,6-alpha-linkage to the limit dextrin main chain, generating a debranched limit dextrin.
  Evidence for the pathway: by sequence model

Pathway: glycogen degradation (glycan degradation) in Yersinia pseudotuberculosis serotype IB (strain PB1/+).
